Regulon: IolR regulon
Species: Clavibacter michiganensis subsp. michiganensis NCPPB 382
Database: RegPrecise 3
Biological process: Inositol utilization
Regulator family: GntR/Others
Regulator locus tag: CMM_0789
Regulog: IolR - Micrococcineae
Regulator type: Transcription factor
Size: 11 genes in 4 operons
Method: comparative genomics reconstruction; positions are relative to the first gene's start codon

Regulated operons:
- iolTA-iolTB-iolTC. Site: AGCATGTGTTGACAAACA at -97 (score 4.3). Genes: iolTA (CMM_0792): Inositol ABC transport system sugar-binding protein; iolTB (CMM_0791): Inositol ABC transport system permease protein; iolTC (CMM_0790): Inositol ABC transport system ATP-binding protein.
- iolC-iolJ-iolA-iolB-iolD. Site: CCTATGTCAGAACATGCG at -83 (score 4.8). Genes: iolC (CMM_0774): 5-keto-2-deoxygluconokinase (EC 2.7.1.92); iolJ (CMM_0775): 5-keto-2-deoxy-D-gluconate-6 phosphate aldolase (EC 4.1.2.29); iolA (CMM_0776): Methylmalonate-semialdehyde dehydrogenase (EC 1.2.1.27); iolB (CMM_0777): 5-deoxy-glucuronate isomerase (EC 5.3.1.-); iolD (CMM_0778): Epi-inositol hydrolase (EC 3.7.1.-).
- iolE-iolG. Site: CTATCGTCAGGACAAACA at -130 (score 4.4). Genes: iolE (CMM_0794): Inosose dehydratase (EC 4.2.1.44); iolG (CMM_0793): Myo-inositol 2-dehydrogenase (EC 1.1.1.18).
- iolR. Site: GCGTTGACCTGACCTACG at -32 (score 3.7). Genes: iolR (CMM_0789): Inositol utilization transcriptional regulator, GntR family.
